persulfide dioxygenase
Rhea reaction RHEA:12981

Enzyme classification: EC 1.13.11.18, persulfide dioxygenase
Equation: S-sulfanylglutathione + O2 + H2O = sulfite + glutathione + 2 H(+)
Left side:
- S-sulfanylglutathione [S-sulfanylglutathionate(1−)]: CHEBI:58905; formula C10H16N3O6S2, charge -1; SMILES [NH3+][C@@H](CCC(=O)N[C@@H](CSS)C(=O)NCC(=O)[O-])C(=O)[O-]
- O2 [dioxygen]: CHEBI:15379; formula O2, charge 0; SMILES O=O
- H2O [water]: CHEBI:15377; formula H2O, charge 0; SMILES O
Right side:
- sulfite: CHEBI:17359; formula O3S, charge -2; SMILES O=S([O-])[O-]
- glutathione [glutathionate(1−)]: CHEBI:57925; formula C10H16N3O6S, charge -1; SMILES [NH3+][C@@H](CCC(=O)N[C@@H](CS)C(=O)NCC(=O)[O-])C(=O)[O-]
- 2 x H(+) [hydron]: CHEBI:15378; formula H, charge 1; SMILES [H+]
Reaction SMILES (left to right): [NH3+][C@@H](CCC(=O)N[C@@H](CSS)C(=O)NCC(=O)[O-])C(=O)[O-].O=O.[H]O[H]>>O=S([O-])[O-].[NH3+][C@@H](CCC(=O)N[C@@H](CS)C(=O)NCC(=O)[O-])C(=O)[O-].[H+].[H+]
Status: approved, chemically balanced.
Gene Ontology function: GO:0050313 sulfur dioxygenase activity
Cross-references: MetaCyc RXN-13161; KEGG R08678
Comment: Multi-step reaction: RHEA:13061 and RHEA:28655.

Enzymes curated in Swiss-Prot (4 proteins, 4 organisms):
- Arabidopsis thaliana (Mouse-ear cress): GLY3, Persulfide dioxygenase ETHE1 homolog, mitochondrial (Q9C8L4; experimental; PMID:22786886)
- Homo sapiens (Human): ETHE1, Persulfide dioxygenase ETHE1, mitochondrial (O95571; experimental; PMID:19136963, PMID:23144459, PMID:25596185)
- Bos taurus (Bovine): ETHE1, Persulfide dioxygenase ETHE1, mitochondrial (Q3T094; by similarity)
- Mus musculus (Mouse): Ethe1, Persulfide dioxygenase ETHE1, mitochondrial (Q9DCM0; by similarity)

Literature: PMID:23144459, PMID:19136963, PMID:22786886, PMID:12855721, PMID:25596185, PMID:24389926
